Pathway figure: Biosynthetic Routes to the Sda antigen
Paper: The Interaction of the Gut Microbiota with the Mucus Barrier in Health and Disease in Human. Anthony P. Corfield. Microorganisms. 2018 Sep;6(3):78. PMC6163557, F2
Automatic matches of the figure's words to Homo sapiens gene names (unchecked): NDUFA6, FUT3, ST3GAL6, B4GALNT2, NDUFA5, THRB, FUT2, THRA

Caption: Biosynthetic Routes to the Sda antigen. The sequential steps leading to the Sda antigen from core 1, via sialyl-N-acetyllactosamineare shown. The individual glycosyltransferases for each step are indicated. The red arrow indicates the major pathway, while the blue arrows indicate competing steps to the sialyl-Lewisa and sialyl-Lewisx antigens. Abbreviations and monosaccharide symbols are given at the end of the paper.
